# hypothetical protein (PA4048)

Organism: Pseudomonas aeruginosa PAO1
Location: Unknown
General function: proteolysis
Specific function: aspartic-type endopeptidase activity

## Gene Ontology
Function: aspartic-type endopeptidase activity
Process: proteolysis